MNXR203005: reaction in the MetaNetX namespace

Reaction: 2 Fe(II)-[cytochrome c] + butan-2-one = 2 Fe(III)-[cytochrome c] + butan-2-ol
Not balanced or not checked.
Compounds:
- Fe(II)-[cytochrome c] (MNXM1090057; rheaG:10350)
- butan-2-one (MNXM146122; chebi:28398), C4H8O, charge 0, SMILES CCC(C)=O
- Fe(III)-[cytochrome c] (MNXM1090881; rheaG:14399)
- butan-2-ol (MNXM731152; chebi:35687), C4H10O, charge 0, SMILES CCC(C)O

The same reaction in each source database:
- Rhea 79327: butan-2-ol + 2 Fe(III)-[cytochrome c] = butan-2-one + 2 Fe(II)-[cytochrome c] + 2 H(+)
